Target: GPR45
Organism: Homo sapiens
Identifier: Q9Y5Y3
Protein name: Probable G protein-coupled receptor 45

Regulation collected from pathway and interaction resources:
1. AR (Androgen receptor) regulates transcription of GPR45 [HTRIdb; PMID 20610535]
2. Binding partners, no direction known: ABL1 [DOMINO, SPIKE; PMID 17474147]; FYN [DOMINO, SPIKE; PMID 17474147]; NCK1 [DOMINO, SPIKE; PMID 17474147]

Intercellular roles and location: cell surface, extracellular, plasma membrane, plasma membrane transmembrane, receptor, transmembrane